hic1 (ZFIN:ZDB-GENE-040713-2)
Organism: Danio rerio
Type: Gene Ontology causal activity model

Annotated activities:
- hic1 has DNA binding [PMID 15093138]